# Gibberellin A34-catabolite
KEGG compound C11869

## Properties
- Formula: C19H22O6
- Exact mass: 346.1416
- Mol weight: 346.3744

## Reactions
- Gibberellin A34 <=> Gibberellin A34-catabolite (R06342, EC 1.14.11.13)

## Pathways
- Diterpenoid biosynthesis (map00904)

## Classification
- Lipids > PR  Prenol lipids > PR01 Isoprenoids > PR0104 C20 isoprenoids (diterpenes) > PR010417 Gibberellins
- Phytochemical compounds > Terpenoids > Diterpenoids (C20) > Gibberellins

## Cross-references
- PubChem: 14031
- ChEBI: 29594
- LIPIDMAPS: LMPR0104170026
- 3DMET: B04348
- NIKKAJI: J2.777.648E
